Class: enzyme

Ligands:
- Approved drug: capivasertib (inhibitor, inhibition; pIC50 8.1; human; PMID 23394218)
- Akt inhibitor VIII (allosteric modulator, negative; pIC50 5.7; human; PMID 15664853)
- MK-2206 (allosteric modulator, negative; pIC50 7.2; human)
- engasertib (allosteric modulator, inhibition; pIC50 5.6; human; PMID 36127435)
- miransertib (allosteric modulator, inhibition, selective; pIC50 7.8; human; PMID 27305487)
- GSK690693 (inhibitor, inhibition; pIC50 8.1; human; PMID 18800763)
- MS15 (inhibitor, inhibition; pIC50 6.3; human; PMID 36197750)
- NTQ1062 (inhibitor, inhibition; pIC50 10.0; human; PMID 35679512)
- afuresertib (inhibitor, inhibition; pKi 8.6; human; PMID 24978597)
- compound 1 [PMID: 20005102] (inhibitor, inhibition; pIC50 9.0; human; PMID 20005102)
- compound E22 [PMID: 31298542] (inhibitor, inhibition; pIC50 8.8; human; PMID 31298542)
- ipatasertib (inhibitor, inhibition; pIC50 8.1; human; PMID 22934575)
- miransertib (inhibitor, inhibition; pIC50 8.0; human; PMID 36197750)
- pifusertib (inhibitor, inhibition; pIC50 7.4; human; PMID 24934808)
- rizavasertib (inhibitor, inhibition; pKi 9.8; human; PMID 15956255)
- rupitasertib (inhibitor, inhibition; pIC50 9.0; human; PMID 27186432)
- uprosertib (inhibitor, inhibition; pKi 8.8; human; PMID 24978597)

Target: AKT serine/threonine kinase 3
Family: Akt (Protein kinase B, PKB) family
Genes: human AKT3; mouse Akt3; rat Akt3